GRHL1 (Homo sapiens): relations recorded in Comparative Toxicogenomics Database
Gene-to-gene relations here were derived automatically, often by joining two papers through a shared chemical. They need not mean that one gene acts on the other.

GRHL1 has its expression controlled by NOG [PMID 27188386]; PPARA [PMID 19710929, 20110263]; TGFB1 [PMID 30165855].
GRHL1 has its state changed by AQP7 [PMID 11972053, 32406909]; AQP9 [PMID 11972053, 19341753, 32406909]; AS3MT [PMID 28537708, 32406909]; CTSL [PMID 23968587, 32406909]; GSTO1 [PMID 16930657, 32406909]; PNP [PMID 12928150, 19248796, 32406909]; SLCO1B1 [PMID 16479312, 32406909].
GRHL1 is affected by 17beta-estradiol [PMID 20660070, 30165855]; 2,3,7,8-tetrachlorodibenzodioxine [PMID 23152189]; 4,4'-sulfonyldiphenol [PMID 31601247]; CGP 52608 [PMID 28238834]; Copper [PMID 20971185]; N(alpha)-methyl-L-tryptophan [PMID 31054353]; Silver [PMID 26014281]; Zinc deficiency [PMID 18593933]; acrylamide [PMID 32763439]; aldehyde [PMID 25014914]; all-trans-retinoic acid [PMID 21934132]; antimonite [PMID 32076005]; arsenite(3-) [PMID 32076005, 32406909]; benzo[a]pyrene [PMID 27901495]; bisphenol A [PMID 27685785]; butanal [PMID 26079696]; cadmium atom [PMID 30125854]; caffeine [PMID 35688186]; calcitriol [PMID 16002434, 26485663]; cisplatin [PMID 27392435]; cyclosporin A [PMID 20106945, 25562108]; dioxygen [PMID 26516004]; disodium selenite [PMID 18175754]; dorsomorphin [PMID 27188386]; hydroquinone [PMID 31256213].
GRHL1 is affected by mercury dibromide [PMID 27188386]; methyl methanesulfonate [PMID 23649840]; methylisothiazolinone [PMID 31629900]; methylmercury chloride [PMID 28001369]; ozone [PMID 35430440]; panobinostat [PMID 27188386]; paracetamol [PMID 21420995, 29067470]; pentanal [PMID 26079696]; perfluorononanoic acid [PMID 32588087]; perfluorooctane-1-sulfonic acid [PMID 36864359]; pirinixic acid [PMID 19710929]; progesterone [PMID 20660070]; propanal [PMID 26079696]; raloxifene hydrochloride [PMID 19429434]; sodium dodecyl sulfate [PMID 31734321]; titanium dioxide [PMID 34973136]; trichostatin A [PMID 24935251, 28542535]; triclosan [PMID 30510588]; urethane [PMID 28818685]; valproic acid [PMID 17963808, 19101580, 24383497, 24935251, 25192806, 25979313 and 2 more].
GRHL1 is in a complex with G3BP1; RORA.